Reaction: NADH (MNXM10) + H(+) (MNXM1) + 3-Oxopentadecanoyl Coenzyme A (MNXM744554) = 3-Hydroxypentadecanoyl Coenzyme A (MNXM744544) + NAD(+) (MNXM8)
Mass and charge balanced.
Compounds:
- NADH (MNXM10; chebi:57945), C21H27N7O14P2, charge -2, SMILES NC(=O)C1=CN([C@@H]2O[C@H](COP(=O)([O-])OP(=O)([O-])OC[C@H]3O[C@@H](N4C=NC5=C4N=CN=C5N)[C@H](O)[C@@H]3O)[C@@H](O)[C@H]2O)C=CC1
- H(+) (MNXM1; mnx:PROTON), H, charge 1, SMILES [H+]
- 3-Oxopentadecanoyl Coenzyme A (MNXM744554; biggM:M00897), C36H58N7O18P3S, charge -4, SMILES CCCCCCCCCCCCC(=O)CC(=O)SCCNC(=O)CCNC(=O)[C@H](O)C(C)(C)COP(=O)([O-])OP(=O)([O-])OC[C@H]1O[C@@H](N2C=NC3=C(N)N=CN=C32)[C@H](O)[C@@H]1OP(=O)([O-])[O-]
- 3-Hydroxypentadecanoyl Coenzyme A (MNXM744544; biggM:M00795), C36H60N7O18P3S, charge -4, SMILES CCCCCCCCCCCCC(O)CC(=O)SCCNC(=O)CCNC(=O)[C@H](O)C(C)(C)COP(=O)([O-])OP(=O)([O-])OC[C@H]1O[C@@H](N2C=NC3=C(N)N=CN=C32)[C@H](O)[C@@H]1OP(=O)([O-])[O-]
- NAD(+) (MNXM8; chebi:57540), C21H26N7O14P2, charge -1, SMILES NC(=O)C1=CC=C[N+]([C@@H]2O[C@H](COP(=O)([O-])OP(=O)([O-])OC[C@H]3O[C@@H](N4C=NC5=C4N=CN=C5N)[C@H](O)[C@@H]3O)[C@@H](O)[C@H]2O)=C1

The same reaction in each source database:
- BiGG: H+ + Nicotinamide adenine dinucleotide - reduced + 3-Oxopentadecanoyl Coenzyme A = Nicotinamide adenine dinucleotide + 3-Hydroxypentadecanoyl Coenzyme A

Names: 3-Hydroxyacyl Coenzyme A Dehydrogenase

Source identifiers: BiGG HMR_3184
MetaNetX MNXR158634
